Pathway figure: Profibrotic role of the PD-1/PD-L1 axis in IPF through interaction with multiple cell types and pathways
Paper: Reprogrammed Fibrotic Niche Fuels Lung Cancer Initiation and Reciprocal Remodeling. Zhufeng Hu, et al. Int J Biol Sci. 2026;22(4). PMC12905585, F5
Automatic matches of the figure's words to Homo sapiens gene names (unchecked): STAT3, SMAD3, CTNNB1, JUN, SIRPA, CD47, MTOR

Caption: The profibrotic role of the PD-1/PD-L1 axis in IPF through interaction with multiple cell types and pathways. (A) PD-L1 up-regulation on Th17 T cells promotes pulmonary fibrosis through STAT3-mediated IL-17 and TGF-β production; (B) PD-L1 up-regulation on lung fibroblasts promotes pulmonary fibrosis via p53, FAK, Smad3, and β-catenin signaling pathways. On the one hand, PD-L1 up-regulation on lung fibroblasts may cause myofibroblasts to apoptosis-resistance and evasion phagocytosis via macrophages by inhibiting the p53 pathway and activating the FAK pathway, ultimately leading to excessive proliferation of myofibroblasts to trigger IPF. On the other hand, PD-L1 mediates lung fibroblast to myofibroblast transition (FMT) through Smad3 and β-catenin signaling pathways, thus promoting pulmonary fibrosis; (C) PD-L1 up-regulation on lung fibroblasts could induce myofibroblasts proliferation and ECM deposition through inhibiting autophagy, and eventually promotes pulmonary fibrosis; (D) PD-L1 up-regulation on lung fibroblasts promotes pulmonary fibrosis by inhibiting adaptive immunity. JUN upregulates the expression levels of PD-L1 and CD47 in fibroblasts and dormant macrophages. As a result, the above cells are converted into exhausted T cells and quiescent macrophages. In this context, myofibroblasts can evade immune clearance and resist macrophage-induced phagocytosis. In addition, JUN can also directly regulate IL-6 at the chromatin level, leading to inhibitory adaptive immune responses— primarily T cell exhaustion and upregulation of activated Tregs. FAK, focal adhesion kinase; TCR, T cell receptor; AKT, protein kinase B; PI3K, phosphoinositide 3-kinase; mTOR, mammalian target of rapamycin. (Note. From Jiang et al.120 (2022) under the terms of the Creative Commons Attribution International License (CC BY 4.0).)
